Caption: AP activates AMPK, which activates Akt kinase and GSK3β to mediate Nrf2 activation. TNF-α activates the Nrf2 signaling pathway and HO-1, and activation of Nrf2 may inhibit ROS production and control oxidative stress, which in turn inhibits ALI. LXA4/ISLT can treat ALI/ARDS by activating Nrf2.
Paper: Signal Pathways and Markers Involved in Acute Lung Injury Induced by Acute Pancreatitis. Jialin Zhou, et al. Dis Markers. 2021;2021:9947047. PMC8419500, F7
Pathway figure: Signal Pathways and Markers Involved in Acute Lung Injury Induced by Acute Pancreatitis
